EC 1.2.1.103: [amino group carrier protein]-6-phospho-L-2-aminoadipate reductase (BRENDA)
Reaction: an [amino group carrier protein]-C-terminal-N-(1-carboxy-5-oxopentan-1-yl)-L-glutamine + phosphate + NADP+ = an [amino group carrier protein]-C-terminal-N-(1-carboxy-5-phosphooxy-5-oxopentan-1-yl)-L-glutamine + NADPH + H+
Class: Oxidoreductases > Acting on the aldehyde or oxo group of donors > With NAD+ or NADP+ as acceptor
Synonyms: lysY
MetaCyc pathways: L-lysine biosynthesis V
BRENDA pathways: lysine metabolism

Protein in Thermus thermophilus: studied in [Horie 2009]; lysY (O50146) [Shimizu 2016]
Natural substrates and products in Thermus thermophilus: an [amino group carrier protein]-C-terminal-N-(1-carboxy-5-phosphooxy-5-oxopentan-1-yl)-L-glutamine + NADPH + H+ <=> an [amino group carrier protein]-C-terminal-N-(1-carboxy-5-oxopentan-1-yl)-L-glutamine + phosphate + NADP+ [Horie 2009]; [amino group carrier protein LysW]-gamma-alpha-aminoadipate + NADPH + H+ <=> [amino group carrier protein LysW]-gamma-aminoadipic semialdehyde + phosphate + NADP+ [Shimizu 2016]; [amino group carrier protein LysW]-gamma-aminoadipic semialdehyde + phosphate + NADP+ <=> [amino group carrier protein LysW]-gamma-alpha-aminoadipate phosphate + NADPH + H+ [Shimizu 2016]
Cofactors in Thermus thermophilus: ATP (20 mM used in assay conditions) [Horie 2009]; NADP+ [Horie 2009, Shimizu 2016]; NADPH [Horie 2009, Shimizu 2016]; pyridoxal 5'-phosphate (5 mM used in assay conditions) [Horie 2009]
Metals and ions in Thermus thermophilus: Co2+ (0.01 mM used in assay conditions) [Horie 2009]; Mg2+ (0.01 mM used in assay conditions) [Horie 2009]; Zn2+ (0.01 mM used in assay conditions) [Horie 2009]
KM in Thermus thermophilus: 0.0078 mM for [amino group carrier protein LysW]-gamma-aminoadipic semialdehyde (mutant enzyme H209A, at pH 7.5 and 60°C) [Shimizu 2016]; 0.0098 mM for [amino group carrier protein LysW]-gamma-aminoadipic semialdehyde (wild type enzyme, at pH 9.5 and 60°C) [Shimizu 2016]; 0.011 mM for [amino group carrier protein LysW]-gamma-aminoadipic semialdehyde (mutant enzyme H209A, at pH 9.5 and 60°C) [Shimizu 2016]; 0.011 mM for [amino group carrier protein LysW]-gamma-aminoadipic semialdehyde (wild type enzyme, at pH 7.5 and 60°C) [Shimizu 2016]; 0.014 mM for NADP+ (wild type enzyme, at pH 9.5 and 60°C) [Shimizu 2016]; 0.037 mM for [amino group carrier protein LysW]-gamma-aminoadipic semialdehyde (mutant enzyme R102A, at pH 9.5 and 60°C) [Shimizu 2016]; 0.17 mM for [amino group carrier protein LysW]-gamma-aminoadipic semialdehyde (mutant enzyme R258A, at pH 9.5 and 60°C) [Shimizu 2016]; 0.39 mM for [amino group carrier protein LysW]-gamma-aminoadipic semialdehyde (mutant enzyme R195A, at pH 9.5 and 60°C) [Shimizu 2016]; 0.69 mM for [amino group carrier protein LysW]-gamma-aminoadipic semialdehyde (mutant enzyme K271A, at pH 9.5 and 60°C) [Shimizu 2016]; 12 mM for phosphate (wild type enzyme, at pH 9.5 and 60°C) [Shimizu 2016]
kcat in Thermus thermophilus: 0.0063 s-1 for [amino group carrier protein LysW]-gamma-aminoadipic semialdehyde (mutant enzyme R102A, at pH 9.5 and 60°C) [Shimizu 2016]; 0.0082 s-1 for [amino group carrier protein LysW]-gamma-aminoadipic semialdehyde (mutant enzyme H209A, at pH 7.5 and 60°C) [Shimizu 2016]; 0.011 s-1 for [amino group carrier protein LysW]-gamma-aminoadipic semialdehyde (wild type enzyme, at pH 7.5 and 60°C) [Shimizu 2016]; 0.19 s-1 for [amino group carrier protein LysW]-gamma-aminoadipic semialdehyde (mutant enzyme R195A, at pH 9.5 and 60°C) [Shimizu 2016]; 0.21 s-1 for [amino group carrier protein LysW]-gamma-aminoadipic semialdehyde (mutant enzyme K271A, at pH 9.5 and 60°C) [Shimizu 2016]; 0.5 s-1 for [amino group carrier protein LysW]-gamma-aminoadipic semialdehyde (mutant enzyme H209A, at pH 9.5 and 60°C) [Shimizu 2016]; 0.66 s-1 for [amino group carrier protein LysW]-gamma-aminoadipic semialdehyde (mutant enzyme R258A, at pH 9.5 and 60°C) [Shimizu 2016]; 0.96 s-1 for [amino group carrier protein LysW]-gamma-aminoadipic semialdehyde (wild type enzyme, at pH 9.5 and 60°C) [Shimizu 2016]; 1.1 s-1 for phosphate (wild type enzyme, at pH 9.5 and 60°C) [Shimizu 2016]; 1.2 s-1 for NADP+ (wild type enzyme, at pH 9.5 and 60°C) [Shimizu 2016]
kcat/KM in Thermus thermophilus: 0.0089 mM-1 s-1 for phosphate (wild type enzyme, at pH 9.5 and 60°C) [Shimizu 2016]; 0.17 mM-1 s-1 for [amino group carrier protein LysW]-gamma-aminoadipic semialdehyde (mutant enzyme R102A, at pH 9.5 and 60°C) [Shimizu 2016]; 0.31 mM-1 s-1 for [amino group carrier protein LysW]-gamma-aminoadipic semialdehyde (mutant enzyme K271A, at pH 9.5 and 60°C) [Shimizu 2016]; 0.49 mM-1 s-1 for [amino group carrier protein LysW]-gamma-aminoadipic semialdehyde (mutant enzyme R195A, at pH 9.5 and 60°C) [Shimizu 2016]; 1.1 mM-1 s-1 for [amino group carrier protein LysW]-gamma-aminoadipic semialdehyde (mutant enzyme H209A, at pH 7.5 and 60°C) [Shimizu 2016]; 4 mM-1 s-1 for [amino group carrier protein LysW]-gamma-aminoadipic semialdehyde (mutant enzyme R258A, at pH 9.5 and 60°C) [Shimizu 2016]; 15 mM-1 s-1 for [amino group carrier protein LysW]-gamma-aminoadipic semialdehyde (wild type enzyme, at pH 7.5 and 60°C) [Shimizu 2016]; 47 mM-1 s-1 for [amino group carrier protein LysW]-gamma-aminoadipic semialdehyde (mutant enzyme H209A, at pH 9.5 and 60°C) [Shimizu 2016]; 81 mM-1 s-1 for NADP+ (wild type enzyme, at pH 9.5 and 60°C) [Shimizu 2016]; 98 mM-1 s-1 for [amino group carrier protein LysW]-gamma-aminoadipic semialdehyde (wild type enzyme, at pH 9.5 and 60°C) [Shimizu 2016]
Variants in Thermus thermophilus: C148A (inactive) [Shimizu 2016]; H209A (the mutant exhibits similar activity to that of the wildtype enzyme) [Shimizu 2016]; K271A (the mutation results in a 4.6fold decrease in kcat and a 70fold increase in Km value compared to the wild type enzyme) [Shimizu 2016]; R195A (the mutation results in a 5fold decrease in kcat and a 40fold increase in Km value compared to the wild type enzyme) [Shimizu 2016]; R258A (the mutation results in a slight decrease in kcat and a 17fold increase in Km value compared to the wild type enzyme) [Shimizu 2016]; R278A (inactive) [Shimizu 2016]
Subunits in Thermus thermophilus: x * about 40000, SDS-PAGE [Horie 2009]; homotetramer (4 * 38000, SDS-PAGE) [Shimizu 2016]
Crystal structure in Thermus thermophilus: in complex with amino group carrier protein LysW-gamma-alpha-aminoadipate plus NADP+ and amino group carrier protein LysW-gamma-aminoadipic semialdehyde plus NADP+, hanging drop vapor diffusion method, using 20% (w/v) PEG 2000 monomethyl ester and 200 mM calcium acetate [Shimizu 2016]
Cloning in Thermus thermophilus: expressed in Escherichia coli [Horie 2009]; expressed in Escherichia coli BL21-CodonPlus (DE3)-RIL cells [Shimizu 2016]
Purification in Thermus thermophilus: Blue-Sepharose column chromatography and Superdex S200 gel filtration [Shimizu 2016]
Names used in Thermus thermophilus: lysY [Horie 2009, Shimizu 2016]

References:
[Horie 2009] Horie, A.; Tomita, T.; Saiki, A.; Kono, H.; Taka, H.; Mineki, R.; Fujimura, T.; Nishiyama, C.; Kuzuyama, T.; Nishiyama, M. Discovery of proteinaceous N-modification in lysine biosynthesis of Thermus thermophilus (2009), Nat. Chem. Biol., 5, 673-679 .
[Shimizu 2016] Shimizu, T.; Tomita, T.; Kuzuyama, T.; Nishiyama, M. Crystal structure of the LysY.LysW complex from Thermus thermophilus (2016), J. Biol. Chem., 291, 9948-9959 .